A KEGG ortholog group

## Diseases
Syndromic multisystem autoimmune disease (H01232)

## Functional classification
KEGG Orthology (KO) > Not Included in Pathway or Brite > Unclassified: metabolism > Enzymes with EC numbers
Enzymes > 3. Hydrolases > 3.1  Acting on ester bonds > 3.1.1  Carboxylic-ester hydrolases > 3.1.1.53  this ortholog

Name of this ortholog: sialate O-acetylesterase
KEGG ortholog K05970
Symbol: SIAE
EC: 3.1.1.53

## Genes in model organisms
Homo sapiens (human): SIAE
Mus musculus (house mouse): Siae
Rattus norvegicus (rat): Siae
Danio rerio (zebrafish): siae

## Cross-references
GO: 0001681

## References
Zhu H et al. A Gene Encoding Sialic-Acid-Specific 9-O-Acetylesterase Found in Human Adult Testis. J Biomed Biotechnol 2004:130-136 (2004) doi:10.1155/S1110724304307084
